aucuparin biosynthesis (MetaCyc pathway; reactions matched in BKMS-react)

1. 3 malonyl-CoA + benzoyl-CoA = 4 CoA + 3,5-dihydroxybiphenyl + 4 CO2
   enzyme: 3,5-dihydroxybiphenyl synthase (EC 2.3.1.177)
   note: natural substrates, multi-step reaction
   ids: MetaCyc 2.3.1.177-RXN; SABIO-RK 14119; BRENDA BR48664
2. S-adenosyl-L-methionine + 3,5-dihydroxybiphenyl = 3-hydroxy-5-methoxybiphenyl + S-adenosyl-L-homocysteine + H+
   enzyme:  (EC 2.1.1)
   note: natural substrates
   ids: MetaCyc RXN-17181
3. S-adenosyl-L-methionine + noraucuparin = aucuparin + S-adenosyl-L-homocysteine + H+
   enzyme:  (EC 2.1.1)
   note: natural substrates
   ids: MetaCyc RXN-17183
4. 3-hydroxy-5-methoxybiphenyl + reduced [NADPH-hemoprotein reductase] + dioxygen = noraucuparin + oxidized [NADPH-hemoprotein reductase] + H2O
   enzyme:  (EC 1.14.14)
   note: natural substrates, generic, protein
   ids: MetaCyc RXN-17182
Gene names in square brackets are Swiss-Prot proteins with that EC number.